Pathway figure: This study
Paper: SP1‐activated CFL2 promotes high glucose‐induced retinal pigment epithelial cell injury and involves the AMPK/mTOR pathway. Jinan Xiao, et al. J Diabetes Investig. 2025 Nov;16(11). PMC12578670, F6
Automatic matches of the figure's words to Homo sapiens gene names (unchecked): SP1, CFL2, MTOR

Caption: Summary of this study. CFL2, mediated by SP1, enhanced apoptosis, inflammation, oxidative stress, ferroptosis, and reduced proliferation of HG‐induced ARPE‐19 cells by regulating the AMPK/mTOR pathway
